Organism: Drosophila melanogaster

Components:
- HPS4 (UniProt A1ZAX8)
- HPS1 (UniProt Q7K3N1)

Evidence: biological system reconstruction evidence based on inference from background scientific knowledge used in manual assertion (ECO:0005547)
References: PMID 20102546, PMID 17156100

Complex: BLOC-3 complex
Complex Portal accession: CPX-2756
Also called: Biogenesis of lysosomal organelles complex-3; BLOC3 complex

A probable guanine exchange factor (GEF) complex required for the biogenesis of specialized organelles of the endosomal-lysosomal system, such as melanosomes and platelet dense granules. BLOC-3 is proposed to regulate protein trafficking and organelle dynamics.

Gene Ontology: BLOC-3 complex (GO:0031085); guanyl-nucleotide exchange factor activity (GO:0005085)